KIN28 (SGD:S000002266)
GO-CAM causal activity model. Organism: Saccharomyces cerevisiae S288C.

Annotated activities:
- KIN28 has RNA polymerase II CTD heptapeptide repeat kinase activity [direct assay: PMID 7760796]
- KIN28 acts in positive regulation of transcription elongation by RNA polymerase II [mutant phenotype: PMID 27477907]
- KIN28 acts in positive regulation of autophagy (part of cellular response to nitrogen starvation) [mutant phenotype: PMID 26567215]
- KIN28 acts in transcription by RNA polymerase I [mutant phenotype: PMID 12015980]
- KIN28 acts in 7-methylguanosine mRNA capping [mutant phenotype: PMID 22689984]
- KIN28 acts in positive regulation of transcription by RNA polymerase II [direct assay: PMID 14749387]
- KIN28 acts in transcription by RNA polymerase II [direct assay: PMID 19818408]
- KIN28 has protein kinase activity [high throughput direct assay: PMID 16319894]
Other statements:
- KIN28 (located in cytosol) [direct assay: PMID 22932476]
- KIN28 (located in nucleus) [direct assay: PMID 22932476]
- KIN28 (part of transcription factor TFIIH holo complex) [direct assay: PMID 19818408]
- KIN28 (part of transcription factor TFIIK complex) [direct assay: PMID 19818408]